WIN54954
KEGG compound C06493
Also called: 5-(5-(2,6-Dichloro-4-(4,5-dihydro-2-oxazoly)phenoxy)pentyl)-3-methylisoxazole

Properties:
  Formula: C18H20Cl2N2O3
  Exact mass: 382.0851
  Mol weight: 383.269

Cross-references:
  PubChem: 8724
  ChEBI: 10029
  PDB-CCD: W54[PDBj]
  NIKKAJI: J412.369G
